EC 3.2.1.201: (1->4)-2-acetamido-2-deoxy-beta-D-glucan diacetylchitobiohydrolase (non-reducing end) (BRENDA)
Reaction: Hydrolysis of N,N'-diacetylchitobiose from the reducing end of chitin and chitodextrins
Class: Hydrolases > Glycosylases > Glycosidases, i.e. enzymes that hydrolyse O- and S-glycosyl compounds
Synonyms: ChiA
MetaCyc pathways: chitin degradation III (Serratia)

Protein in Serratia marcescens: chiA (O83008) [Papanikolau 2002, Hult 2005]; studied in [Sikorski 2006, Gutierrez-Roman 2015, Nakagawa 2013, Gutierrez-Roman 2014]; chiA (P07254) [Brurberg 1994]
Substrates and products in Serratia marcescens: beta-chitin + H2O -> ? (product: ChiA is active from the reducing end to the nonreducing end) [Hult 2005]; processive enzyme, in which the substrate remains bound to the active cleft after successful hydrolysis and is moved along for the next hydrolysis to occur. ChiA performs on average 9.1 cleavages, for the formation of each enzyme-substrate complex. The exo-type of activity observed for ChiA during the degradation of solid crystalline chitin is due to the better accessibility of chain ends. When hydrolyzing soluble substrates, ChiA operates in a processive endo-attack mode of action [Sikorski 2006]; 4-methylumbelliferyl-beta-D-N,N'-diacetylchitobioside + H2O -> 4-methylumbelliferone + N,N'-diacetylchitobiose [Brurberg 1994]; alpha-chitin + H2O -> ? (product: activity is positively correlated to a decline in particle size and crystallinity of alpha-chitin, generated using a converge mill) [Nakagawa 2013]; maximum degradation rate is achieved for chitooligosaccharides with 5 hexose units [Nakagawa 2013]; isoform ChiA is inactive on colloidal chitin [Gutierrez-Roman 2014]
Function in Serratia marcescens: physiological function (digestion of beta-chitin by ChiA occurs from the reducing end to the nonreducing end. Chitinases ChiA and ChiB show synergistic interactions in simultaneous degradation of beta-chitin, but not of glycol chitin) [Hult 2005]; physiological function (combining the chitinases ChiA, ChiB and ChiC reveals clear synergies for all substrates tested) [Nakagawa 2013]; physiological function (a tripartite combination of ChiA with ChiB and ChiC exhibits no synergistic effects and produces levels of chitin oligomers similar to that produced by ChiB plus ChiC) [Gutierrez-Roman 2014]
Localisation in Serratia marcescens: periplasm (of recombinant Escherichia coli) [Brurberg 1994]
Post-translational modification in Serratia marcescens: proteolytic modification (sequence contains an N-terminal signal peptide of 23 residues) [Brurberg 1994]
Subunits in Serratia marcescens: x * 62000, SDS-PAGE [Brurberg 1994]; x * 57000, SDS-PAGE [Gutierrez-Roman 2014]
Molecular weight in Serratia marcescens: 62000 Da (x * 62000, SDS-PAGE) [Brurberg 1994]; 57000 Da (x * 57000, SDS-PAGE) [Gutierrez-Roman 2014]
Stability in Serratia marcescens: protein precipitates at concentrations higher than 10 mg/ml in a variety of pH and ionic strength values [Papanikolau 2002]
Crystal structure in Serratia marcescens: ChiA crystallizes both by salting-in and salting-out in the presence of a variety of precipitating agents in a wide range of concentrations and pH values [Papanikolau 2002]; ChiA comprises an N-terminal domain, a catalytic (beta/alpha)8 barrel domain and a small (alpha +beta) domain, which is inserted into the (beta/alpha)8 barrel domain. The cocrystallized chito-oligosaccharide is inserted into the catalytic cleft from the reducing end when digested by ChiB [Hult 2005]
Cloning in Serratia marcescens: expression in Escherichia coli [Hult 2005, Brurberg 1994, Gutierrez-Roman 2014]
Purification in Serratia marcescens: ChiA binds nonspecifically polysaccharides, which are found in the growth medium. These sugar impurities have to be removed during the purification process [Papanikolau 2002]
Application in Serratia marcescens: agriculture (when applied in combination, a mixture of purified chitinases ChiA, ChiB and ChiC shows a toxic effect similar to that of benzimidazole on ascospore germination of Mycosphaerella fijiensis, causal agent of black Sigatoka in banana) [Gutierrez-Roman 2015]
Names used in Serratia marcescens: ChiA [Hult 2005, Brurberg 1994, Gutierrez-Roman 2014]

Protein in Thermococcus kodakarensis: Pk-chiA (Q9UWR7) [Tanaka 2001]
Substrates and products in Thermococcus kodakarensis: chitin + H2O -> N,N'-diacetylchitobiose + ? (product: sole product of the N-terminal catalytic domain, the domain mainly hydrolyzes the second glycosidic bond from the nonreducing end of the oligomers) [Tanaka 2001]; colloidal chitin + H2O -> N,N'-diacetylchitobiose + ? [Tanaka 2001]; ethylene glycol chitin + H2O -> N,N'-diacetylchitobiose [Tanaka 2001]; partially N-acetylated chitosan + H2O -> N,N'-diacetylchitobiose [Tanaka 2001]
Metals and ions in Thermococcus kodakarensis: KCl (0.2-1 mM, 110% of initial activity) [Tanaka 2001]; NaCl (0.2-1 mM, 110% of initial activity) [Tanaka 2001]
Specific activity in Thermococcus kodakarensis: 62.7 µmol/min/mg (substrate chitin, N-terminal catalytic domain, pH 5.0, 80°C) [Tanaka 2001]; 477 µmol/min/mg (substrate ethylene glycol chitin, N-terminal catalytic domain, pH 5.0, 80°C) [Tanaka 2001]; 2490 µmol/min/mg (substrate colloidal chitin, N-terminal catalytic domain, pH 5.0, 80°C) [Tanaka 2001]; 3160 µmol/min/mg (substrate chitosan, 70% deacetylated, N-terminal catalytic domain, pH 5.0, 80°C) [Tanaka 2001]
Function in Thermococcus kodakarensis: physiological function (the enzyme has a multidomain structure containing dual catalytic domains and triple chitin-binding domains.The N-terminal catalytic domain mainly hydrolyzes the second glycosidic bond from the nonreducing end of the oligomers, whereas the C-terminal domain randomly hydrolyzes glycosidic bonds other than the first bond from the nonreducing end. Both catalytic domains form diacetylchitobiose as a major end product and possess transglycosylation activity. The N-terminal catalytic domain exclusively liberates diacetylchitobiose, whereas reactions with the C-terminal domain lead to N-acetyl-chitooligosaccharides of various lengths. A synergistic effect is observed when chitin is degraded in the presence of both catalytic domains) [Tanaka 2001]
pH optimum in Thermococcus kodakarensis: 4.5 [Tanaka 2001]
Temperature optimum in Thermococcus kodakarensis: 85 °C [Tanaka 2001]
pH stability in Thermococcus kodakarensis: 5-9 [Tanaka 2001]
Thermal stability in Thermococcus kodakarensis: 80 °C (stable for 60 min) [Tanaka 2001]; 90 °C (half-life 5 min) [Tanaka 2001]
Names used in Thermococcus kodakarensis: ChiA [Tanaka 2001]

Protein in Thermococcus chitonophagus: chiD (A0A161KIT4) [Horiuchi 2016]
Substrates and products in Thermococcus chitonophagus: colloidal chitin + H2O -> N,N'-diacetylchitobiose + N,N',N''-triacetylchitotriose [Horiuchi 2016]; enzyme hydrolyzes GlcNAc oligomers longer than (GlcNAc)4. ChiD is an exo-type chitinase that releases (GlcNAc)2 or (GlcNAc)3. ChiD recognizes the reducing end of chitin chains [Horiuchi 2016]; N, N', N'', N''',N'''',N'''''-hexaacetylchitohexaose + H2O -> N,N'-diacetylchitobiose + N,N',N''-triacetylchitotriose [Horiuchi 2016]; N, N', N'', N''',N''''-pentaacetylchitopentaose + H2O -> N,N'-diactelchitobiose + N,N',N''-triacetylchitotriose [Horiuchi 2016]; N, N', N'', N'''-tetraacetylchitotetraose + H2O -> 2 N,N'-diacetylchitobiose [Horiuchi 2016]
Function in Thermococcus chitonophagus: metabolism (the presence of the two chitin-binding domains significantly enhance the termostability of the catalytic domain) [Horiuchi 2016]
Cloning in Thermococcus chitonophagus: expression of variants in Escherichia coli, one without the signal sequence and the other corresponding only to the putative catalytic domain [Horiuchi 2016]
Names used in Thermococcus chitonophagus: ChiD [Horiuchi 2016]

Protein in Serratia marcescens 2170: chiA (O83008) [Hult 2005]
Substrates and products in Serratia marcescens 2170: beta-chitin + H2O -> ? (product: ChiA is active from the reducing end to the nonreducing end) [Hult 2005]

Protein in Serratia marcescens CFFSUR-B2: studied in [Gutierrez-Roman 2015, Gutierrez-Roman 2014]
Substrates and products in Serratia marcescens CFFSUR-B2: isoform ChiA is inactive on colloidal chitin [Gutierrez-Roman 2014]

Protein in Serratia marcescens BJL200: chiA (P07254) [Brurberg 1994]
Substrates and products in Serratia marcescens BJL200: 4-methylumbelliferyl-beta-D-N,N'-diacetylchitobioside + H2O -> 4-methylumbelliferone + N,N'-diacetylchitobiose [Brurberg 1994]

References:
[Tanaka 2001] Tanaka, T.; Fukui, T.; Imanaka, T. Different cleavage specificities of the dual catalytic domains in chitinase from the hyperthermophilic archaeon Thermococcus kodakaraensis KOD1 (2001), J. Biol. Chem., 276, 35629-35635.
[Papanikolau 2002] Papanikolau, Y.; Petratos, K. Application of the effects of ionic strength reducing agents in the purification and crystallization of chitinase A (2002), Acta Crystallogr. Sect. D, 58, 1593-1596.
[Hult 2005] Hult, E.L.; Katouno, F.; Uchiyama, T.; Watanabe, T.; Sugiyama, J. Molecular directionality in crystalline beta-chitin: hydrolysis by chitinases A and B from Serratia marcescens 2170 (2005), Biochem. J., 388, 851-856.
[Sikorski 2006] Sikorski, P.; Sorbotten, A.; Horn, S.J.; Eijsink, V.G.; Varum, K.M. Serratia marcescens chitinases with tunnel-shaped substrate-binding grooves show endo activity and different degrees of processivity during enzymatic hydrolysis of chitosan (2006), Biochemistry, 45, 9566-9574.
[Gutierrez-Roman 2015] Gutierrez-Roman, M.; Holgui­n-Melendez, F.; Dunn, M.; Guillen-Navarro, K.; Huerta-Palacios, G. Antifungal activity of Serratia marcescens CFFSUR-B2 purified chitinolytic enzymes and prodigiosin against Mycosphaerella fijiensis, causal agent of black Sigatoka in banana (Musa spp.) (2015), BioControl, 60, 565-572.
[Brurberg 1994] Brurberg, M.B.; Eijsink, V.G.; Nes, I.F. Characterization of a chitinase gene (chiA) from Serratia marcescens BJL200 and one-step purification of the gene product (1994), FEMS Microbiol. Lett., 124, 399-404.
[Nakagawa 2013] Nakagawa, Y.S.; Eijsink, V.G.; Totani, K.; Vaaje-Kolstad, G. Conversion of alpha-chitin substrates with varying particle size and crystallinity reveals substrate preferences of the chitinases and lytic polysaccharide monooxygenase of Serratia marcescens (2013), J. Agric. Food Chem., 61, 11061-11066.
[Gutierrez-Roman 2014] Gutierrez-Roman, M.I.; Dunn, M.F.; Tinoco-Valencia, R.; Holguin-Melendez, F.; Huerta-Palacios, G.; Guillen-Navarro, K. Potentiation of the synergistic activities of chitinases ChiA, ChiB and ChiC from Serratia marcescens CFFSUR-B2 by chitobiase (Chb) and chitin binding protein (CBP) (2014), World J. Microbiol. Biotechnol., 30, 33-42.
[Horiuchi 2016] Horiuchi, A.; Aslam, M.; Kanai, T.; Atomi, H. A structurally novel chitinase from the chitin-degrading hyperthermophilic archaeon Thermococcus chitonophagus (2016), Appl. Environ. Microbiol., 82, 3554-3562 .